Organism: Alkaliphilus oremlandii (strain OhILAs) (Clostridium oremlandii (strain OhILAs))

Sub-pathway: N-formimidoyl-L-glutamate from L-histidine
Step 1 of 3: Histidine ammonia-lyase, gene hutH (Clos_1187), UniProt A8MF64, EC 4.3.1.3
  L-histidine = trans-urocanate + NH4(+) [RHEA:21232]
  Location: Cytoplasm
  Evidence for the pathway: by sequence model
Step 3 of 3: Imidazolonepropionase, gene hutI (Clos_1188), UniProt A8MF65, EC 3.5.2.7
  4-imidazolone-5-propanoate + H2O = N-formimidoyl-L-glutamate [RHEA:23660]
  Cofactors: Zn(2+), Fe(3+)
  Location: Cytoplasm
  Evidence for the pathway: by sequence model

Pathway: L-histidine degradation into L-glutamate (amino-acid degradation) in Alkaliphilus oremlandii (strain OhILAs) (Clostridium oremlandii (strain OhILAs)).
